Adapalene and Doxorubicin Synergistically Promote Apoptosis of TNBC Cells by Hyperactivation of the ERK1/2 Pathway Through ROS Induction
Adapalene and Doxorubicin Synergistically Promote Apoptosis of TNBC Cells by Hyperactivation of the ERK1/2 Pathway Through ROS Induction. Umar Mehraj, et al. Front Oncol. 2022;12:938052. PMC9298514, F8

Schematic of the main findings of the study and possible mechanism of action of doxorubicin and adapalene in TNBC cells. The co-treatment with DOX and ADA resulted in enhanced ROS generation, leading to mitochondrial membrane potential disruption. Disruption of MMP triggers intrinsic apoptosis associated with PARP cleavage. Also enhanced ROS generation, triggers hyperactivation of Erk1/2 signalling, which further promotes apoptosis via mitochondrial death pathway.
